Gene set: GOERES_5FC_TDT-1MUTANT_UP
Species: Arabidopsis thaliana
Database: PlantGSEA
Description: Increased RNA level genes with at least a 5-fold  in tdt-1 mutants (Table S1 PubmedID:17513503)
Collection: Literature

Genes (137):
AT4G33550, AT4G16460, AT5G51440, AT1G48720, AT3G13229, AT5G66780, SYP112, AT1G04560, AT5G01870, AT5G05220, AT2G37870, AT3G42725, HSP21, AT1G68850, AT1G65090, AT1G71000, AT1G30660, AT5G14920, AT-HSFA7B, AT3G28570, AT3G17400, AT1G59860, MPC, scpl35, AT1G24380,
SK5, ATSBT5.2, CORI3, AT4G17470, BAM5, AT1G53080, HSP23.6-MITO, AT1G72660, AT1G66060, EP1, AT4G09500, CYP71B4, AT2G18720, HSP18.2, AT1G68350, AT5G40800, AT3G62990, XBAT34, GolS1, AT1G61255, CEP1, APX2, ChlAKR, LEA4-5, PORA,
ABCG6, TPPC, AT3G61090, AT5G24820, BCP1, M17, SDC, PROPEP4, AT4G36600, CYP96A3, AT4G01985, AT5G60350, AT2G45840, CYP707A4, AT3G43880, CYP96A13, AT5G40000, AT5G02210, AT5G07330, AT3G29790, MBF1C, AT4G22390, AT1G20120, HSP70T-2, SRO3,
HSP17.6II, HSP17.6A, AT1G07400, AT1G54050, NAC044, AT2G28570, HSD1, AT5G53680, AT3G05640, AT5G48570, AT1G65150, CLE7, SDG21, PDF1.4, MRD1, AT5G63350, AT3G10750, PSK2, LEA7, SK13, FWA, AT2G28490, RD20, AT1G52560, ABCG16,
CYP96A11, AT1G53540, AT3G22700, AT3G56220, AT3G49160, HSP17.4, AT4G13680, AT1G12010, AT1G59920, AT5G58400, AT2G29500, FTSH6, AT1G21550, PAB5, AT5G04380, DREB2C, RAB18, GolS2, AT1G28030, AT3G03240, COR15A, HAI1, AT1G63950, AT3G13130, AT5G24080,
ATHSP22.0, LTP4, AT5G53710, AT3G28580, AT2G23110, AT1G19530, cwINV6, AT5G44310, AT1G20070, AT2G42560, AT4G18900, AT5G41830
